ALG9
Organism: Homo sapiens
Identifier: Q9H6U8
Protein name: Alpha-1,2-mannosyltransferase ALG9

Regulation collected from pathway and interaction resources:
- Binding partners, no direction known: H2AX [HPRD, SPIKE; PMID 14519663, 16189514]

Intercellular roles and location: intracellular, transmembrane